Pathway figure: Tax activation of AP-1 pathway
Paper: Hijacking of the AP-1 Signaling Pathway during Development of ATL. Hélène Gazon, et al. Front Microbiol. 2017;8:2686. PMC5775265, F3
Automatic matches of the figure's words to Mus musculus gene names (unchecked): Gps2, Srf, Jun, Fos

Caption: Mechanisms of Tax activation of AP-1 pathway. Pathways upstream of AP-1 are normally activated in response to external stimuli whereas presence of Tax overrides this requirement. Indeed Tax is able to activate the Akt/PI3K pathway as well as the SRF pathways thus activating at the transcription of c-Fos, Fra-1, c-Jun, JunB, and JunD genes. By interacting with the JNK inhibitor G-protein pathway suppressor 2 (GPS2), Tax also participate to the exhibited highly activity of AP-1 in HTLV-1 infected cells through a constitutive activation of JNK (). Interestingly, AP-1 proteins such as c-Jun and c-Fos activate the transcription through the 21 bp repeat in HTLV-1 LTR.
